pyridate
Homo sapiens, Comparative Toxicogenomics Database, MeSH C043100

Pyridate binds to protein:
- AR, ESR1 (PMID 15253041)

Interactions in context:
- pyridate inhibits the reaction [Estradiol binds to ESR1 protein] (PMID 15253041)
